PRKAR2A (Homo sapiens): relations recorded in INOH
The pairs below are inferred automatically from reactions and complexes. Any citations are for those, not for the pair itself. Where INOH names a whole class, such as kinases, every member is listed, tested or not.

PRKAR2A changes the state of AKT1 [PMID 13678960, 15996891, 16303314]; AKT2 [PMID 13678960, 15996891, 16303314]; AKT3 [PMID 13678960, 15996891, 16303314].
PRKAR2A controls phosphorylation of AKT1 [PMID 15996891, 16303314]; AKT2 [PMID 15996891, 16303314]; AKT3 [PMID 15996891, 16303314].